Signaling with Wnt (Mammal) ( Mammalian Wnt signaling pathway Diagram )
Source: INOH, through Pathway Commons. Organism: Homo sapiens.
Genes (47): BCL9, CREBBP, CTNNB1, EP300, FZD1, FZD10, FZD2, FZD3, FZD4, FZD5, FZD6, FZD7, FZD8, FZD9, LEF1, LRP5, LRP6, PYGO1, PYGO2, SMAD4, SMARCA4, TCF7, TCF7L1, TCF7L2, TLE1, TLE2, TLE3, TLE4, WNT1, WNT10A, WNT10B, WNT11, WNT16, WNT2, WNT2B, WNT3, WNT3A, WNT4, WNT5A, WNT5B, WNT6, WNT7A, WNT7B, WNT8A, WNT8B, WNT9A, WNT9B
The pairs below are inferred automatically from reactions and complexes. Any citations are for those, not for the pair itself. Where INOH names a whole class, such as kinases, every member is listed, tested or not.

Network:
Found in complexes with one another: FZD1, LRP5, WNT1 [PMID 14734786].
Found in complexes with one another: FZD10, LRP5, WNT10A [PMID 14734786].
Found in complexes with one another: FZD2, LRP5, WNT10B [PMID 14734786].
Found in complexes with one another: FZD3, LRP5, WNT11 [PMID 14734786].
Found in complexes with one another: FZD4, LRP5, WNT16 [PMID 14734786, 19837033].
Found in complexes with one another: FZD5, LRP5, WNT2 [PMID 14734786].
Found in complexes with one another: FZD6, LRP5, WNT2B [PMID 14734786].
Found in complexes with one another: FZD7, LRP5, WNT3 [PMID 14734786].
Found in complexes with one another: FZD8, LRP5, WNT3A [PMID 14734786].
Found in complexes with one another: FZD9, LRP5, WNT4 [PMID 14734786].
Found in complexes with one another: FZD1, LRP5, WNT5A [PMID 14734786].
Found in complexes with one another: FZD1, LRP5, WNT5B [PMID 14734786].
Found in complexes with one another: FZD1, LRP5, WNT6 [PMID 14734786].
Found in complexes with one another: FZD1, LRP5, WNT7A [PMID 14734786].
Found in complexes with one another: FZD1, LRP5, WNT7B [PMID 14734786].
Found in complexes with one another: FZD1, LRP5, WNT8A [PMID 14734786].
Found in complexes with one another: FZD1, LRP5, WNT8B [PMID 14734786].
Found in complexes with one another: FZD1, LRP5, WNT9A [PMID 14734786].
Found in complexes with one another: FZD1, LRP5, WNT9B [PMID 14734786].
Found in complexes with one another: FZD1, LRP6, WNT1.
Found in complexes with one another: FZD10, LRP6, WNT10A.
Found in complexes with one another: FZD2, LRP6, WNT10B.
Found in complexes with one another: FZD3, LRP6, WNT11.
Found in complexes with one another: FZD4, LRP6, WNT16.
Found in complexes with one another: FZD5, LRP6, WNT2 [PMID 22473993].
Found in complexes with one another: FZD6, LRP6, WNT2B.
Found in complexes with one another: FZD7, LRP6, WNT3.
Found in complexes with one another: FZD8, LRP6, WNT3A.
Found in complexes with one another: FZD9, LRP6, WNT4.
Found in complexes with one another: FZD10, LRP6, WNT5A [PMID 14734786].
Found in complexes with one another: FZD10, LRP6, WNT5B [PMID 14734786].
Found in complexes with one another: FZD10, LRP6, WNT6 [PMID 14734786].
Found in complexes with one another: FZD10, LRP6, WNT7A [PMID 14734786].
Found in complexes with one another: FZD10, LRP6, WNT7B [PMID 14734786].
Found in complexes with one another: FZD10, LRP6, WNT8A [PMID 14734786].
Found in complexes with one another: FZD10, LRP6, WNT8B [PMID 14734786].
Found in complexes with one another: FZD10, LRP6, WNT9A [PMID 14734786].
Found in complexes with one another: FZD10, LRP6, WNT9B [PMID 14734786].
Found in complexes with one another: FZD1, WNT10A [PMID 14734786].
Found in complexes with one another: FZD1, WNT10B [PMID 14734786].
Found in complexes with one another: FZD1, WNT11 [PMID 14734786].
Found in complexes with one another: FZD1, WNT16 [PMID 14734786].
Found in complexes with one another: FZD1, WNT2 [PMID 14734786].
Found in complexes with one another: FZD1, WNT2B [PMID 14734786].
Found in complexes with one another: FZD1, WNT3 [PMID 14734786].
Found in complexes with one another: FZD1, WNT3A [PMID 14734786].
Found in complexes with one another: FZD1, WNT4 [PMID 14734786].
Found in complexes with one another: FZD10, WNT1 [PMID 14734786].
Found in complexes with one another: FZD10, WNT10B [PMID 14734786].
Found in complexes with one another: FZD10, WNT11 [PMID 14734786].
Found in complexes with one another: FZD10, WNT16 [PMID 14734786].
Found in complexes with one another: FZD10, WNT2 [PMID 14734786].
Found in complexes with one another: FZD10, WNT2B [PMID 14734786].
Found in complexes with one another: FZD10, WNT3 [PMID 14734786].
Found in complexes with one another: FZD10, WNT3A [PMID 14734786].
Found in complexes with one another: FZD10, WNT4 [PMID 14734786].
Found in complexes with one another: FZD2, WNT1 [PMID 14734786].
Found in complexes with one another: FZD2, WNT10A [PMID 14734786].
Found in complexes with one another: FZD2, WNT11 [PMID 14734786].
Found in complexes with one another: FZD2, WNT16 [PMID 14734786].
Found in complexes with one another: FZD2, WNT2 [PMID 14734786].
Found in complexes with one another: FZD2, WNT2B [PMID 14734786].
Found in complexes with one another: FZD2, WNT3 [PMID 14734786].
Found in complexes with one another: FZD2, WNT3A [PMID 14734786].
Found in complexes with one another: FZD2, WNT4 [PMID 14734786].
Found in complexes with one another: FZD2, WNT5A [PMID 14734786].
Found in complexes with one another: FZD2, WNT5B [PMID 14734786].
Found in complexes with one another: FZD2, WNT6 [PMID 14734786].
Found in complexes with one another: FZD2, WNT7A [PMID 14734786].
Found in complexes with one another: FZD2, WNT7B [PMID 14734786].
Found in complexes with one another: FZD2, WNT8A [PMID 14734786].
Found in complexes with one another: FZD2, WNT8B [PMID 14734786].
Found in complexes with one another: FZD2, WNT9A [PMID 14734786].
Found in complexes with one another: FZD2, WNT9B [PMID 14734786].
Found in complexes with one another: FZD3, WNT1 [PMID 14734786].
Found in complexes with one another: FZD3, WNT10A [PMID 14734786].
Found in complexes with one another: FZD3, WNT10B [PMID 14734786].
Found in complexes with one another: FZD3, WNT16 [PMID 14734786].
Found in complexes with one another: FZD3, WNT2 [PMID 14734786].
Found in complexes with one another: FZD3, WNT2B [PMID 14734786].
Found in complexes with one another: FZD3, WNT3 [PMID 14734786].
Found in complexes with one another: FZD3, WNT3A [PMID 14734786].
Found in complexes with one another: FZD3, WNT4 [PMID 14734786].
Found in complexes with one another: FZD3, WNT5A [PMID 14734786].
Found in complexes with one another: FZD3, WNT5B [PMID 14734786].
Found in complexes with one another: FZD3, WNT6 [PMID 14734786].
Found in complexes with one another: FZD3, WNT7A [PMID 14734786].
Found in complexes with one another: FZD3, WNT7B [PMID 14734786].
Found in complexes with one another: FZD3, WNT8A [PMID 14734786].
Found in complexes with one another: FZD3, WNT8B [PMID 14734786].
Found in complexes with one another: FZD3, WNT9A [PMID 14734786].
Found in complexes with one another: FZD3, WNT9B [PMID 14734786].
Found in complexes with one another: FZD4, WNT1 [PMID 14734786].
Found in complexes with one another: FZD4, WNT10A [PMID 14734786].
Found in complexes with one another: FZD4, WNT10B [PMID 14734786].
Found in complexes with one another: FZD4, WNT11 [PMID 14734786].
Found in complexes with one another: FZD4, WNT2 [PMID 14734786].
Found in complexes with one another: FZD4, WNT2B [PMID 14734786].
Found in complexes with one another: FZD4, WNT3 [PMID 14734786].
Found in complexes with one another: FZD4, WNT3A [PMID 14734786].
Found in complexes with one another: FZD4, WNT4 [PMID 14734786].
Found in complexes with one another: FZD4, WNT5A [PMID 14734786].
Found in complexes with one another: FZD4, WNT5B [PMID 14734786].
Found in complexes with one another: FZD4, WNT6 [PMID 14734786].
Found in complexes with one another: FZD4, WNT7A [PMID 14734786].
Found in complexes with one another: FZD4, WNT7B [PMID 14734786].
Found in complexes with one another: FZD4, WNT8A [PMID 14734786].
Found in complexes with one another: FZD4, WNT8B [PMID 14734786].
Found in complexes with one another: FZD4, WNT9A [PMID 14734786].
Found in complexes with one another: FZD4, WNT9B [PMID 14734786].
Found in complexes with one another: FZD5, WNT1 [PMID 14734786].
Found in complexes with one another: FZD5, WNT10A [PMID 14734786].
Found in complexes with one another: FZD5, WNT10B [PMID 14734786].
Found in complexes with one another: FZD5, WNT11 [PMID 14734786].
Found in complexes with one another: FZD5, WNT16 [PMID 14734786].
Found in complexes with one another: FZD5, WNT2B [PMID 14734786].
Found in complexes with one another: FZD5, WNT3 [PMID 14734786].
Found in complexes with one another: FZD5, WNT3A [PMID 14734786].
Found in complexes with one another: FZD5, WNT4 [PMID 14734786].
Found in complexes with one another: FZD5, WNT5A [PMID 14734786].
Found in complexes with one another: FZD5, WNT5B [PMID 14734786].
Found in complexes with one another: FZD5, WNT6 [PMID 14734786].
Found in complexes with one another: FZD5, WNT7A [PMID 14734786].
Found in complexes with one another: FZD5, WNT7B [PMID 14734786].
Found in complexes with one another: FZD5, WNT8A [PMID 14734786].
Found in complexes with one another: FZD5, WNT8B [PMID 14734786].
Found in complexes with one another: FZD5, WNT9A [PMID 14734786].
Found in complexes with one another: FZD5, WNT9B [PMID 14734786].
Found in complexes with one another: FZD6, WNT1 [PMID 14734786].
Found in complexes with one another: FZD6, WNT10A [PMID 14734786].
Found in complexes with one another: FZD6, WNT10B [PMID 14734786].
Found in complexes with one another: FZD6, WNT11 [PMID 14734786].
Found in complexes with one another: FZD6, WNT16 [PMID 14734786].
Found in complexes with one another: FZD6, WNT2 [PMID 14734786].
Found in complexes with one another: FZD6, WNT3 [PMID 14734786].
Found in complexes with one another: FZD6, WNT3A [PMID 14734786].
Found in complexes with one another: FZD6, WNT4 [PMID 14734786].
Found in complexes with one another: FZD6, WNT5A [PMID 14734786].
Found in complexes with one another: FZD6, WNT5B [PMID 14734786].
Found in complexes with one another: FZD6, WNT6 [PMID 14734786].
Found in complexes with one another: FZD6, WNT7A [PMID 14734786].
Found in complexes with one another: FZD6, WNT7B [PMID 14734786].
Found in complexes with one another: FZD6, WNT8A [PMID 14734786].
Found in complexes with one another: FZD6, WNT8B [PMID 14734786].
Found in complexes with one another: FZD6, WNT9A [PMID 14734786].
Found in complexes with one another: FZD6, WNT9B [PMID 14734786].
Found in complexes with one another: FZD7, WNT1 [PMID 14734786].
Found in complexes with one another: FZD7, WNT10A [PMID 14734786].
Found in complexes with one another: FZD7, WNT10B [PMID 14734786].
Found in complexes with one another: FZD7, WNT11 [PMID 14734786].
Found in complexes with one another: FZD7, WNT16 [PMID 14734786].
Found in complexes with one another: FZD7, WNT2 [PMID 14734786].
Found in complexes with one another: FZD7, WNT2B [PMID 14734786].
Found in complexes with one another: FZD7, WNT3A [PMID 14734786].
Found in complexes with one another: FZD7, WNT4 [PMID 14734786].
Found in complexes with one another: FZD7, WNT5A [PMID 14734786].
Found in complexes with one another: FZD7, WNT5B [PMID 14734786].
Found in complexes with one another: FZD7, WNT6 [PMID 14734786].
Found in complexes with one another: FZD7, WNT7A [PMID 14734786].
Found in complexes with one another: FZD7, WNT7B [PMID 14734786].
Found in complexes with one another: FZD7, WNT8A [PMID 14734786].
Found in complexes with one another: FZD7, WNT8B [PMID 14734786].
Found in complexes with one another: FZD7, WNT9A [PMID 14734786].
Found in complexes with one another: FZD7, WNT9B [PMID 14734786].
Found in complexes with one another: FZD8, WNT1 [PMID 14734786].
Found in complexes with one another: FZD8, WNT10A [PMID 14734786].
Found in complexes with one another: FZD8, WNT10B [PMID 14734786].
Found in complexes with one another: FZD8, WNT11 [PMID 14734786].
Found in complexes with one another: FZD8, WNT16 [PMID 14734786].
Found in complexes with one another: FZD8, WNT2 [PMID 14734786].
Found in complexes with one another: FZD8, WNT2B [PMID 14734786].
Found in complexes with one another: FZD8, WNT3 [PMID 14734786].
Found in complexes with one another: FZD8, WNT4 [PMID 14734786].
Found in complexes with one another: FZD8, WNT5A [PMID 14734786].
Found in complexes with one another: FZD8, WNT5B [PMID 14734786].
Found in complexes with one another: FZD8, WNT6 [PMID 14734786].
Found in complexes with one another: FZD8, WNT7A [PMID 14734786].
Found in complexes with one another: FZD8, WNT7B [PMID 14734786].
Found in complexes with one another: FZD8, WNT8A [PMID 14734786].
Found in complexes with one another: FZD8, WNT8B [PMID 14734786].
Found in complexes with one another: FZD8, WNT9A [PMID 14734786].
Found in complexes with one another: FZD8, WNT9B [PMID 14734786].
Found in complexes with one another: FZD9, WNT1 [PMID 14734786].
Found in complexes with one another: FZD9, WNT10A [PMID 14734786].
Found in complexes with one another: FZD9, WNT10B [PMID 14734786].
Found in complexes with one another: FZD9, WNT11 [PMID 14734786].
Found in complexes with one another: FZD9, WNT16 [PMID 14734786].
Found in complexes with one another: FZD9, WNT2 [PMID 14734786].
Found in complexes with one another: FZD9, WNT2B [PMID 14734786].
Found in complexes with one another: FZD9, WNT3 [PMID 14734786].
Found in complexes with one another: FZD9, WNT3A [PMID 14734786].
Found in complexes with one another: FZD9, WNT5A [PMID 14734786].
Found in complexes with one another: FZD9, WNT5B [PMID 14734786].
Found in complexes with one another: FZD9, WNT6 [PMID 14734786].
Found in complexes with one another: FZD9, WNT7A [PMID 14734786].
Found in complexes with one another: FZD9, WNT7B [PMID 14734786].
Found in complexes with one another: FZD9, WNT8A [PMID 14734786].
Found in complexes with one another: FZD9, WNT8B [PMID 14734786].
Found in complexes with one another: FZD9, WNT9A [PMID 14734786].
Found in complexes with one another: FZD9, WNT9B [PMID 14734786].
Found in complexes with one another: BCL9, CTNNB1, LEF1, PYGO1 [PMID 11212302, 11751639, 14681455, 17113388, 19136966, 21075118 and 2 more].
Found in complexes with one another: BCL9, CTNNB1, PYGO2, TCF7.
Found in complexes with one another: CTNNB1, SMAD4, TCF7L1.
Found in complexes with one another: CTNNB1, SMARCA4, TCF7L2 [PMID 17072303, 22699938].
Found in complexes with one another: CREBBP, CTNNB1 [PMID 15782138].
Found in complexes with one another: CTNNB1, EP300 [PMID 15782138, 26841870].
Found in complexes with one another: LEF1, PYGO2.
Found in complexes with one another: LEF1, SMAD4.
Found in complexes with one another: LEF1, SMARCA4.
Found in complexes with one another: LEF1, TLE1.
Found in complexes with one another: LEF1, TLE2.
Found in complexes with one another: LEF1, TLE3.
Found in complexes with one another: LEF1, TLE4.
Found in complexes with one another: PYGO1, TCF7.
Found in complexes with one another: SMAD4, TCF7.
Found in complexes with one another: SMARCA4, TCF7.
Found in complexes with one another: TCF7, TLE1.
Found in complexes with one another: TCF7, TLE2.
Found in complexes with one another: TCF7, TLE3.
Found in complexes with one another: TCF7, TLE4.
Found in complexes with one another: BCL9, PYGO1, TCF7L1.
Found in complexes with one another: PYGO2, TCF7L1.
Found in complexes with one another: SMARCA4, TCF7L1.
Found in complexes with one another: TCF7L1, TLE1.
Found in complexes with one another: TCF7L1, TLE2.
Found in complexes with one another: TCF7L1, TLE3.
Found in complexes with one another: TCF7L1, TLE4.
Found in complexes with one another: BCL9, PYGO1, TCF7L2.
Found in complexes with one another: PYGO2, TCF7L2.
Found in complexes with one another: SMAD4, TCF7L2.
Found in complexes with one another: TCF7L2, TLE1.
Found in complexes with one another: TCF7L2, TLE2.
Found in complexes with one another: TCF7L2, TLE3.
Found in complexes with one another: TCF7L2, TLE4.